1-(9Z-octadecenoyl)-sn-glycero-3-phosphocholine + (5Z,8Z,11Z,14Z)-eicosatetraenoyl-CoA = 1-(9Z)-octadecenoyl-2-(5Z,8Z,11Z,14Z)-icosatetraenoyl-sn-glycero-3-phosphocholine + CoA
Rhea reaction RHEA:37395

Left side:
- 1-(9Z-octadecenoyl)-sn-glycero-3-phosphocholine [1-O-oleoyl-sn-glycero-3-phosphocholine]: CHEBI:28610; formula C26H52NO7P, charge 0; SMILES CCCCCCCC/C=C\CCCCCCCC(=O)OC[C@@H](O)COP(=O)([O-])OCC[N+](C)(C)C
- (5Z,8Z,11Z,14Z)-eicosatetraenoyl-CoA [arachidonoyl-CoA(4−)]: CHEBI:57368; formula C41H62N7O17P3S, charge -4; SMILES CCCCC/C=C\C/C=C\C/C=C\C/C=C\CCCC(=O)SCCNC(=O)CCNC(=O)[C@H](O)C(C)(C)COP(=O)([O-])OP(=O)([O-])OC[C@H]1O[C@@H](n2cnc3c(N)ncnc32)[C@H](O)[C@@H]1OP(=O)([O-])[O-]
Right side:
- 1-(9Z)-octadecenoyl-2-(5Z,8Z,11Z,14Z)-icosatetraenoyl-sn-glycero-3-phosphocholine [1-oleoyl-2-arachidonoyl-sn-glycero-3-phosphocholine]: CHEBI:74671; formula C46H82NO8P, charge 0; SMILES CCCCC/C=C\C/C=C\C/C=C\C/C=C\CCCC(=O)O[C@H](COC(=O)CCCCCCC/C=C\CCCCCCCC)COP(=O)([O-])OCC[N+](C)(C)C
- CoA [coenzyme A(4−)]: CHEBI:57287; formula C21H32N7O16P3S, charge -4; SMILES CC(C)(COP(=O)([O-])OP(=O)([O-])OC[C@H]1O[C@@H](n2cnc3c(N)ncnc32)[C@H](O)[C@@H]1OP(=O)([O-])[O-])[C@@H](O)C(=O)NCCC(=O)NCCS
Reaction SMILES (left to right): CCCCCCCC/C=C\CCCCCCCC(=O)OC[C@@H](O)COP(=O)([O-])OCC[N+](C)(C)C.CCCCC/C=C\C/C=C\C/C=C\C/C=C\CCCC(=O)SCCNC(=O)CCNC(=O)[C@H](O)C(C)(C)COP(=O)([O-])OP(=O)([O-])OC[C@H]1O[C@@H](N2C=NC3=C2N=CN=C3N)[C@H](O)[C@@H]1OP(=O)([O-])[O-]>>CCCCC/C=C\C/C=C\C/C=C\C/C=C\CCCC(=O)O[C@H](COC(=O)CCCCCCC/C=C\CCCCCCCC)COP(=O)([O-])OCC[N+](C)(C)C.CC(C)(COP(=O)([O-])OP(=O)([O-])OC[C@H]1O[C@@H](N2C=NC3=C2N=CN=C3N)[C@H](O)[C@@H]1OP(=O)([O-])[O-])[C@@H](O)C(=O)NCCC(=O)NCCS
Status: approved, chemically balanced.
Gene Ontology function: GO:0047184 1-acylglycerophosphocholine O-acyltransferase activity
Specific form of: a 1-acyl-sn-glycero-3-phosphocholine + (5Z,8Z,11Z,14Z)-eicosatetraenoyl-CoA = 1-acyl-2-(5Z,8Z,11Z,14Z-eicosatetraenoyl)-sn-glycero-3-phosphocholine + CoA (RHEA:37559)

Enzymes curated in Swiss-Prot (9 proteins, 5 organisms):
- Homo sapiens (Human): LPCAT3, Lysophospholipid acyltransferase 5 (Q6P1A2; physiological direction left-to-right; experimental; PMID:18772128); AGPAT3, 1-acyl-sn-glycerol-3-phosphate acyltransferase gamma (Q9NRZ7; physiological direction left-to-right; experimental; PMID:21173190); AGPAT5, 1-acyl-sn-glycerol-3-phosphate acyltransferase epsilon (Q9NUQ2; physiological direction left-to-right; experimental; PMID:21173190)
- Mus musculus (Mouse): Lpcat3, Lysophospholipid acyltransferase 5 (Q91V01; physiological direction left-to-right; experimental; PMID:18287005); Agpat5, 1-acyl-sn-glycerol-3-phosphate acyltransferase epsilon (Q9D1E8; physiological direction left-to-right; by similarity); Agpat3, 1-acyl-sn-glycerol-3-phosphate acyltransferase gamma (Q9D517; physiological direction left-to-right; by similarity)
- Bos taurus (Bovine): LPCAT3, Lysophospholipid acyltransferase 5 (Q3SZL3; physiological direction left-to-right; by similarity)
- Pongo abelii (Sumatran orangutan) (Pongo pygmaeus abelii): AGPAT3, 1-acyl-sn-glycerol-3-phosphate acyltransferase gamma (Q5RA57; physiological direction left-to-right; by similarity)
- Rattus norvegicus (Rat): Lpcat3, Lysophospholipid acyltransferase 5 (Q5FVN0; physiological direction left-to-right; by similarity)

Literature: PMID:21173190, PMID:18772128, PMID:18287005
